*Glutamate Metabolism in an unnamed organism
Subsystem of  (BioModels MODEL2408040003), a genome-scale metabolic model of an unnamed organism. It holds 17 reactions and 11 genes.

1. Carbamoyl phosphate synthase I (ADP-forming,carbamate-phosphorylating) (CDAL), EC 6.3.4.16
   2 ATP + H2O + Ammonia + CO2 -> 2 ADP + Phosphate + 2 H + Carbamoyl_phosphate  (cytosol)
   Genes: LdBPK_160590

2. carbamoyl-phosphate synthase II (CDAL2), EC 6.3.5.5
   2 ATP + H2O + L_Glutamine + Bicarbonate -> 2 ADP + Phosphate + 2 H + L_Glutamate + Carbamoyl_phosphate  (cytosol)
   Genes: LdBPK_160590

3. aspartate transaminase (ASPTA4), EC 2.6.1.1
   L_Glutamate + Mercaptopyruvate -> 2_Oxoglutarate + L_Cysteine  (cytosol)
   Genes: LdBPK_240370 or LdBPK_350840

4. aspartate transaminase (ASPTA3), EC 2.6.1.1
   2_Oxoglutarate + 3 Sulfino L alanine -> L_Glutamate + 3_Sulfinylpyruvate  (cytosol)
   Genes: LdBPK_240370 or LdBPK_350840

5. glutamate-cysteine ligase (GLUCYSL), EC 6.3.2.2
   ATP + L_Glutamate + L_Cysteine -> ADP + Phosphate + H + gamma L Glutamyl L cysteine  (cytosol)
   Genes: LdBPK_181660

6. Glutamyl-tRNA synthetase (GLUTRS), EC 6.1.1.17
   ATP + L_Glutamate + tRNA Glu -> AMP + Diphosphate + L Glutamyl tRNA Glu  (cytosol)
   Genes: LdBPK_303290

7. L-alanine transaminase (ALATA_L), EC 2.6.1.2
   L_Alanine + 2_Oxoglutarate <-> L_Glutamate + Pyruvate  (cytosol)
   Genes: LdBPK_120580 or LdBPK_350840

8. aspartate transaminase (ASPTA1), EC 2.6.1.1
   L_Aspartate + 2_Oxoglutarate <-> L_Glutamate + Oxaloacetate  (cytosol)
   Genes: LdBPK_240370 or LdBPK_350840

9. glutamate dehydrogenase (NADP) (GLUDy), EC 1.4.1.3
   H2O + NADP+ + L_Glutamate <-> H + Nicotinamide adenine dinucleotide phosphate reduced + Ammonium + 2_Oxoglutarate  (cytosol)
   Genes: LdBPK_283140

10. Glutaminyl-tRNA synthetase (GLNTRS), EC 6.1.1.18
   ATP + L_Glutamine + tRNA_Gln -> AMP + Diphosphate + L Glutaminyl tRNA Gln  (cytosol)
   Genes: LdBPK_151490

11. 1-pyrroline-5-carboxylate dehydrogenase (P5CDr), EC 1.2.1.88
   2 H2O + NAD+ + 1 Pyrroline 5 carboxylate -> H + L_Glutamate + Nicotinamide adenine dinucleotide reduced  (cytosol)
   Genes: LdBPK_030190

12. glutamine synthetase (GLNS_i), EC 6.3.1.2
   L_Glutamate + ATP + Ammonium -> H + ADP + Phosphate + L_Glutamine  (mitochondria)
   Genes: LdBPK_060370

13. Glutaminyl-tRNA synthetase (GLNTRSm_i), EC 6.1.1.18
   ATP + L_Glutamine + tRNA_Gln -> AMP + L Glutaminyl tRNA Gln + Diphosphate  (mitochondria)
   Genes: LdBPK_151490

14. glutamyl-tRNA synthetase, mitochondrial (GLUTRSm), EC 6.1.1.17
   L_Glutamate + ATP + tRNA_Glu -> AMP + Diphosphate + L Glutamyl tRNA Glu  (mitochondria)
   Genes: LdBPK_303290

15. L-alanine transaminase, mitochondrial (ALATA), EC 2.6.1.2
   2_Oxoglutarate + L_Alanine <-> L_Glutamate + Pyruvate  (mitochondria)
   Genes: LdBPK_120580 or LdBPK_350840

16. aspartate transaminase, mitochondrial (ASPTA1m), EC 2.6.1.1
   2_Oxoglutarate + L_Aspartate <-> L_Glutamate + Oxaloacetate  (mitochondria)
   Genes: LdBPK_240370 or LdBPK_350840

17. glutamate dehydrogenase (NAD) (GLUDx_M), EC 1.4.1.3
   H2O + NAD+ + L_Glutamate <-> H + Nicotinamide adenine dinucleotide reduced + 2_Oxoglutarate + Ammonium  (mitochondria)
   Genes: LdBPK_151070

Genes: LdBPK_240370, LdBPK_350840, LdBPK_160590, LdBPK_060370, LdBPK_151490, LdBPK_181660, LdBPK_303290, LdBPK_120580, LdBPK_151070, LdBPK_283140, LdBPK_030190